Organism: Mus musculus
Source: PhosphoSitePlus regulatory sites

Modified sites with a known effect (4):
- R23 methylation: LLEVQGSrPGKNVQL | function: phosphorylation; enzymatic activity, induced | note: inhibits the dephosphorylation of AKT-Thr450 and AMPK-Thr172 | PMID 37649137
- R142 methylation: GFYDECKrRYNIKLW | function: phosphorylation; enzymatic activity, induced | note: inhibits the dephosphorylation of AKT-Thr450 and AMPK-Thr172 | PMID 37649137
- R317 methylation: SGLNPGGrPITPPRN | function: phosphorylation; enzymatic activity, induced | note: inhibits the dephosphorylation of AKT-Thr450 and AMPK-Thr172 | PMID 37649137
- T320 phosphorylation: NPGGRPItPPRNSAK | function: intracellular localization | PMID 9122166

Protein: Ppp1ca (protein phosphatase 1 catalytic subunit alpha)
Protein type: EC 3.1.3.16; Nucleolus; PHOSPHATASE; Protein phosphatase, Ser/Thr (non-receptor)
UniProt: P62137
